Organism: Homo sapiens
Type: enzyme
EC: 2.3.2.23
Location: Nucleus; Cytoplasm
General function: Involved in acid-amino acid ligase activity
Specific function: Ubiquitin-conjugating enzyme E2 that specifically acts with HECT-type and RBR family E3 ubiquitin-protein ligases. Does not function with most RING-containing E3 ubiquitin-protein ligases because it lacks intrinsic E3-independent reactivity with lysine: in contrast, it has activity with the RBR family E3 enzymes, such as PARK2 and ARIH1, that function like function like RING-HECT hybrids. Accepts ubiquitin from the E1 complex and catalyzes its covalent attachment to other proteins. In vitro catalyzes 'Lys-11'-linked polyubiquitination. Involved in the selective degradation of short-lived and abnormal proteins. Down-regulated during the S-phase it is involved in progression through the cell cycle. Regulates nuclear hormone receptors transcriptional activity. May play a role in myelopoiesis.
Domains: UQ_con (PF00179)

Reactions
Adenosine triphosphate + ubiquitin + protein lysine = Adenosine monophosphate + Pyrophosphate + protein N-ubiquityllysine (experimental data)

Pathways
Parkinson disease (map05012); protein ubiquitination; Ubiquitin mediated proteolysis (map04120)

Associated metabolites
Adenosine monophosphate; Pyrophosphate; Adenosine triphosphate; Phosphate

Gene Ontology
Biological process: regulation of transcription, DNA-dependent; transcription, DNA-dependent; cell proliferation; cellular response to glucocorticoid stimulus; regulation of S phase of mitotic cell cycle; ubiquitin-dependent protein catabolic process; protein K11-linked ubiquitination
Cellular component: cytoplasm; nucleus; ubiquitin ligase complex
Function: catalytic activity; ligase activity; ligase activity, forming carbon-nitrogen bonds; acid-amino acid ligase activity; small conjugating protein ligase activity
Molecular function: ATP binding; transcription coactivator activity; enzyme binding; acid-amino acid ligase activity; ubiquitin-protein ligase activity
Process: metabolic process; biological regulation; regulation of biological process; regulation of metabolic process; regulation of macromolecule metabolic process; macromolecule metabolic process; macromolecule modification; protein modification process; post-translational protein modification; regulation of protein metabolic process

References
PMID 14702039, PMID 15489334, PMID 19608861, PMID 15367689, PMID 15461802, PMID 20061386, PMID 11237715, PMID 16427630, PMID 16709802, PMID 8563171, PMID 8576257, PMID 9693040, PMID 8144544, PMID 10760570, PMID 10888878, PMID 11278816, PMID 12612082, PMID 17003263, PMID 19340006, PMID 18946090, PMID 10558980, PMID 10966114

Protein: Ubiquitin-conjugating enzyme E2 L3 (gene UBE2L3, UniProt P68036, HMDBP00601, locus 22q11.21); also called L-UBC, UbcH7, Ubiquitin carrier protein L3, Ubiquitin-conjugating enzyme E2-F1, Ubiquitin-protein ligase L3